A biochemical reaction

[Equation]
Acyl-[acyl-carrier protein] + S-Adenosyl-L-methionine <=> Acyl-carrier protein + 5'-Methylthioadenosine + N-Acyl-L-homoserine lactone

[Compounds]
S-Adenosyl-L-methionine (C00019, C15H22N6O5S)
5'-Methylthioadenosine (C00170, C11H15N5O3S)
Acyl-[acyl-carrier protein] (C00173, C3H4OSR2)
Acyl-carrier protein (C00229, HSR)
N-Acyl-L-homoserine lactone (C18049, C5H6NO3R)

[Substrate-product pairs]
S-Adenosyl-L-methionine / 5'-Methylthioadenosine (RC00021)
Acyl-[acyl-carrier protein] / Acyl-carrier protein (RC00039)

[Pathways]
Cysteine and methionine metabolism (map00270)
Metabolic pathways (map01100)

This reaction is acyl-[acyl-carrier protein]:S-adenosyl-L-methionine acyltranserase (lactone-forming, methylthioadenosine-releasing).
KEGG reaction R08940

[Enzymes]
acyl-homoserine-lactone synthase (EC 2.3.1.184)

[Orthologs]
acyl homoserine lactone synthase (lasI, K13060)
acyl homoserine lactone synthase (rhlI, phzI, K13061)
acyl homoserine lactone synthase (ainS, luxM, K13062)
acyl homoserine lactone synthase (cinI, K20248)
acyl homoserine lactone synthase (raiI, K20249)
acyl homoserine lactone synthase (cciI, K20250)
acyl homoserine lactone synthase (luxI, K22954)
acyl homoserine lactone synthase (traI, avsI, K22955)
acyl homoserine lactone synthase (expI, esaI, K22956)
acyl homoserine lactone synthase (cviI, K22957)
acyl homoserine lactone synthase (sinI, avsI, K22968)

[Cross-references]
RHEA: 10099
